Organism: Homo sapiens

Regulation collected from pathway and interaction resources:
- TEC (Tyrosine-protein kinase Tec) activates [this gene product] [HINT, HPRD, NetPath, PhosphoPoint, SIGNOR, SPIKE; PMID 10518561, 11716489]
- KIT (Mast/stem cell growth factor receptor Kit) activates [this gene product] [Cui2007, HPRD, NetPath, PhosphoPoint, SIGNOR, SPIKE, Wang; PMID 10679268]
- MYC (Myc proto-oncogene protein) inhibits [this gene product] [SPIKE; PMID 17093053]
- PTK2B (Protein-tyrosine kinase 2-beta) activates [this gene product] [HPRD, PhosphoPoint, SIGNOR, SPIKE, Wang; PMID 10518561]
- Signalling regulators without a cited paper, each activates [this gene product]: KITLG [Wang]
- E2F4 (Transcription factor E2F4) regulates transcription of [this gene product] [HTRIdb; PMID 17531812]
- FOXP3 (Forkhead box protein P3) regulates transcription of [this gene product] [HTRIdb; PMID 20554955]
- hsa-miR-587 targets the mRNA of [this gene product] [miRTarBase; PMID 33159017]
- Binding partners, no direction known: LAT2 [ELM, HINT; PMID 20442417]; RETREG3 [HuRI, IntAct; PMID 25416956, 32296183]; SH3KBP1 [HINT, IntAct; PMID 15090612, 33961781, 21516116]; URI1 [HINT, HPRD; PMID 14615539, 15923622]

Intercellular roles and location: intracellular
NetPath pathways: B cell receptor (BCR); Kit Receptor

Target: STAP1
Identifier: Q9ULZ2
Protein name: Signal-transducing adaptor protein 1